Leukotriene B4 degradation: steps and enzymes across species

Class: Lipid metabolism. Curated in 3 organisms.

Members:
- Cytochrome P450 4F3, 2 proteins: leukotriene B4 + reduced [NADPH--hemoprotein reductase] + O2 = 18-hydroxy-leukotriene B4 + oxidized [NADPH--hemoprotein reductase] + H2O + H(+); leukotriene B4 + reduced [NADPH--hemoprotein reductase] + O2 = 19-hydroxy-leukotriene B4 + oxidized [NADPH--hemoprotein reductase] + H2O + H(+)
- Cytochrome P450 4F2 (EC 1.14.14.1, 1.14.14.79, 1.14.14.94, 1.14.14.78), 1 protein: an organic molecule + reduced [NADPH--hemoprotein reductase] + O2 = an alcohol + oxidized [NADPH--hemoprotein reductase] + H2O + H(+); (5Z,8Z,11Z,14Z)-eicosatetraenoate + reduced [NADPH--hemoprotein reductase] + O2 = 20-hydroxy-(5Z,8Z,11Z,14Z)-eicosatetraenoate + oxidized [NADPH--hemoprotein reductase] + H2O + H(+); (5Z,8Z,11Z)-eicosatrienoate + reduced [NADPH--hemoprotein reductase] + O2 = 20-hydroxy-(5Z,8Z,11Z)-eicosatrienoate + oxidized [NADPH--hemoprotein reductase] + H2O + H(+); (5Z,8Z,11Z,14Z,17Z)-eicosapentaenoate + reduced [NADPH--hemoprotein reductase] + O2 = 20-hydroxy-(5Z,8Z,11Z,14Z,17Z)-eicosapentaenoate + oxidized [NADPH--hemoprotein reductase] + H2O + H(+); (4Z,7Z,10Z,13Z,16Z,19Z)-docosahexaenoate + reduced [NADPH--hemoprotein reductase] + O2 = 22-hydroxy-(4Z,7Z,10Z,13Z,16Z,19Z)-docosahexaenoate + oxidized [NADPH--hemoprotein reductase] + H2O + H(+); 8,9-epoxy-(5Z,11Z,14Z)-eicosatrienoate + reduced [NADPH--hemoprotein reductase] + O2 = 20-hydroxy-8,9-epoxy-(5Z,11Z,14Z)-eicosatrienoate + oxidized [NADPH--hemoprotein reductase] + H2O + H(+); (9S,10R)-epoxy-octadecanoate + reduced [NADPH--hemoprotein reductase] + O2 = 18-hydroxy-(9S,10R)-epoxy-octadecanoate + oxidized [NADPH--hemoprotein reductase] + H2O + H(+); (9R,10S)-epoxy-octadecanoate + reduced [NADPH--hemoprotein reductase] + O2 = 18-hydroxy-(9R,10S)-epoxy-octadecanoate + oxidized [NADPH--hemoprotein reductase] + H2O + H(+); 12,13-epoxy-(9Z)-octadecenoate + reduced [NADPH--hemoprotein reductase] + O2 = 18-hydroxy-12,13-epoxy-(9Z)-octadecenoate + oxidized [NADPH--hemoprotein reductase] + H2O + H(+); 9,10-epoxy-(12Z)-octadecenoate + reduced [NADPH--hemoprotein reductase] + O2 = 18-hydroxy-9,10-epoxy-(12Z)-octadecenoate + oxidized [NADPH--hemoprotein reductase] + H2O + H(+); 8-hydroxy-(5Z,9E,11Z,14Z)-eicosatetraenoate + reduced [NADPH--hemoprotein reductase] + O2 = 8,20-dihydroxy-(5Z,9E,11Z,14Z)-eicosatetraenoate + oxidized [NADPH--hemoprotein reductase] + H2O + H(+); 12-hydroxy-(5Z,8Z,10E,14Z)-eicosatetraenoate + reduced [NADPH--hemoprotein reductase] + O2 = 12,20-dihydroxy-(5Z,8Z,10E,14Z)-eicosatetraenoate + oxidized [NADPH--hemoprotein reductase] + H2O + H(+); 12-hydroxyoctadecanoate + reduced [NADPH--hemoprotein reductase] + O2 = 12,18-dihydroxyoctadecanoate + oxidized [NADPH--hemoprotein reductase] + H2O + H(+); docosanoate + reduced [NADPH--hemoprotein reductase] + O2 = 22-hydroxydocosanoate + oxidized [NADPH--hemoprotein reductase] + H2O + H(+); 22-hydroxydocosanoate + reduced [NADPH--hemoprotein reductase] + O2 = 22-oxodocosanoate + oxidized [NADPH--hemoprotein reductase] + 2 H2O + H(+); 22-oxodocosanoate + reduced [NADPH--hemoprotein reductase] + O2 = docosanedioate + oxidized [NADPH--hemoprotein reductase] + H2O + 2 H(+); tetracosanoate + reduced [NADPH--hemoprotein reductase] + O2 = 24-hydroxytetracosanoate + oxidized [NADPH--hemoprotein reductase] + H2O + H(+); hexacosanoate + reduced [NADPH--hemoprotein reductase] + O2 = 26-hydroxyhexacosanoate + oxidized [NADPH--hemoprotein reductase] + H2O + H(+); 26-hydroxyhexacosanoate + reduced [NADPH--hemoprotein reductase] + O2 = 26-oxohexacosanoate + oxidized [NADPH--hemoprotein reductase] + 2 H2O + H(+); 26-oxohexacosanoate + reduced [NADPH--hemoprotein reductase] + O2 = hexacosanedioate + oxidized [NADPH--hemoprotein reductase] + H2O + 2 H(+); 3-hydroxyoctadecanoate + reduced [NADPH--hemoprotein reductase] + O2 = 3,18-dihydroxyoctadecanoate + oxidized [NADPH--hemoprotein reductase] + H2O + H(+); 3-hydroxyhexadecanoate + reduced [NADPH--hemoprotein reductase] + O2 = 3,16-dihydroxyhexadecanoate + oxidized [NADPH--hemoprotein reductase] + H2O + H(+); leukotriene B4 + reduced [NADPH--hemoprotein reductase] + O2 = 20-hydroxy-leukotriene B4 + oxidized [NADPH--hemoprotein reductase] + H2O + H(+); 6-trans-leukotriene B4 + reduced [NADPH--hemoprotein reductase] + O2 = 20-hydroxy-6-trans-leukotriene B4 + oxidized [NADPH--hemoprotein reductase] + H2O + H(+); lipoxin A4 + reduced [NADPH--hemoprotein reductase] + O2 = 20-hydroxy-lipoxin A4 + oxidized [NADPH--hemoprotein reductase] + H2O + H(+); menaquinone-4 + reduced [NADPH--hemoprotein reductase] + O2 = omega-hydroxymenaquinone-4 + oxidized [NADPH--hemoprotein reductase] + H2O + H(+); phylloquinone + reduced [NADPH--hemoprotein reductase] + O2 = omega-hydroxyphylloquinone + oxidized [NADPH--hemoprotein reductase] + H2O + H(+); (+)-alpha-tocopherol + reduced [NADPH--hemoprotein reductase] + O2 = 13-hydroxy-alpha-tocopherol + oxidized [NADPH--hemoprotein reductase] + H2O + H(+); gamma-tocopherol + NADPH + O2 + H(+) = 13-hydroxy-gamma-tocopherol + NADP(+) + H2O
- Leukotriene-B4 omega-hydroxylase 3 (EC 1.14.14.94), 1 protein: leukotriene B4 + reduced [NADPH--hemoprotein reductase] + O2 = 20-hydroxy-leukotriene B4 + oxidized [NADPH--hemoprotein reductase] + H2O + H(+)
